Compound: Osthol
KEGG compound C09280

## Properties
- Formula: C15H16O3
- Exact mass: 244.1099
- Mol weight: 244.28

## Classification
- Phytochemical compounds > Phenylpropanoids > Coumarins > Coumarins

## Cross-references
- CAS: 484-12-8
- PubChem: 11471
- ChEBI: 69832
- KNApSAcK: C00002488
- PDB-CCD: A0O[PDBj]
- J-GLOBAL: J12.542C
